TNF signaling pathway in atherosclerosis-related and non-related to CKD
Comprehensive proteomics of monocytes indicates oxidative imbalance functionally related to inflammatory response in chronic kidney disease-related atherosclerosis. Joanna Watral, et al. Front Mol Biosci. 2024;11(NA). PMC10882078, F7

TNF signaling pathway in atherosclerosis-related and non-related to CKD. Graph illustrating TNF signaling pathway with quantitative data obtained in this study. Abundances only for CKD5, CVD2, and HVs are presented for better understanding. Upregulation is depicted in red, and downregulation is in green. Detailed information about these compounds is shown in Supplementary Tables S3, S6

Possible Homo sapiens genes, matched automatically to the figure's text: TNF, CASP10, FADD, SP3, ITCH, TRAF2, TRADD, TRAF3
